Reactions recorded in BMDB (Bos taurus)

PC(18:1(11Z)/22:0) + L-Serine => Choline + PS(18:1(11Z)/22:0); enzyme: phosphatidylserine synthase 1
PC(18:1(11Z)/22:1(13Z)) + L-Serine => Choline + PS(18:1(11Z)/22:1(13Z)); enzyme: phosphatidylserine synthase 1
PC(18:1(9Z)/18:1(9Z)) + L-Serine => Choline + PS(18:1(9Z)/18:1(9Z)); enzyme: phosphatidylserine synthase 1
PC(18:1(9Z)/18:2(9Z,12Z)) + L-Serine => Choline + PS(18:1(9Z)/18:2(9Z,12Z)); enzyme: phosphatidylserine synthase 1
PC(18:1(9Z)/18:3(6Z,9Z,12Z)) + L-Serine => Choline + PS(18:1(9Z)/18:3(6Z,9Z,12Z)); enzyme: phosphatidylserine synthase 1
PC(18:1(9Z)/18:3(9Z,12Z,15Z)) + L-Serine => Choline + PS(18:1(9Z)/18:3(9Z,12Z,15Z)); enzyme: phosphatidylserine synthase 1
PC(18:1(9Z)/20:0) + L-Serine => Choline + PS(18:1(9Z)/20:0); enzyme: phosphatidylserine synthase 1
PC(18:1(9Z)/20:1(11Z)) + L-Serine => Choline + PS(18:1(9Z)/20:1(11Z)); enzyme: phosphatidylserine synthase 1
PC(18:1(9Z)/20:3(8Z,11Z,14Z)) + L-Serine => Choline + PS(18:1(9Z)/20:3(8Z,11Z,14Z)); enzyme: phosphatidylserine synthase 1
PC(18:1(9Z)/20:4(5Z,8Z,11Z,14Z)) + L-Serine => Choline + PS(18:1(9Z)/20:4(5Z,8Z,11Z,14Z)); enzyme: phosphatidylserine synthase 1
PC(18:1(9Z)/22:0) + L-Serine => Choline + PS(18:1(9Z)/22:0); enzyme: phosphatidylserine synthase 1
PC(18:1(9Z)/22:1(13Z)) + L-Serine => Choline + PS(18:1(9Z)/22:1(13Z)); enzyme: phosphatidylserine synthase 1
PC(18:1(9Z)/22:6(4Z,7Z,10Z,13Z,16Z,19Z)) + L-Serine => Choline + PS(18:1(9Z)/22:6(4Z,7Z,10Z,13Z,16Z,19Z)); enzyme: phosphatidylserine synthase 1
PC(18:2(9Z,12Z)/18:2(9Z,12Z)) + L-Serine => Choline + PS(18:2(9Z,12Z)/18:2(9Z,12Z)); enzyme: phosphatidylserine synthase 1
PC(18:2(9Z,12Z)/18:3(6Z,9Z,12Z)) + L-Serine => Choline + PS(18:2(9Z,12Z)/18:3(6Z,9Z,12Z)); enzyme: phosphatidylserine synthase 1
PC(18:2(9Z,12Z)/18:3(9Z,12Z,15Z)) + L-Serine => Choline + PS(18:2(9Z,12Z)/18:3(9Z,12Z,15Z)); enzyme: phosphatidylserine synthase 1
PC(18:2(9Z,12Z)/20:0) + L-Serine => Choline + PS(18:2(9Z,12Z)/20:0); enzyme: phosphatidylserine synthase 1
PC(18:2(9Z,12Z)/20:1(11Z)) + L-Serine => Choline + PS(18:2(9Z,12Z)/20:1(11Z)); enzyme: phosphatidylserine synthase 1
PC(18:2(9Z,12Z)/20:3(8Z,11Z,14Z)) + L-Serine => Choline + PS(18:2(9Z,12Z)/20:3(8Z,11Z,14Z)); enzyme: phosphatidylserine synthase 1
PC(18:2(9Z,12Z)/20:4(5Z,8Z,11Z,14Z)) + L-Serine => Choline + PS(18:2(9Z,12Z)/20:4(5Z,8Z,11Z,14Z)); enzyme: phosphatidylserine synthase 1
PC(18:2(9Z,12Z)/22:0) + L-Serine => Choline + PS(18:2(9Z,12Z)/22:0); enzyme: phosphatidylserine synthase 1
PC(18:2(9Z,12Z)/22:1(13Z)) + L-Serine => Choline + PS(18:2(9Z,12Z)/22:1(13Z)); enzyme: phosphatidylserine synthase 1
PC(18:2(9Z,12Z)/22:6(4Z,7Z,10Z,13Z,16Z,19Z)) + L-Serine => Choline + PS(18:2(9Z,12Z)/22:6(4Z,7Z,10Z,13Z,16Z,19Z)); enzyme: phosphatidylserine synthase 1
PC(18:3(6Z,9Z,12Z)/18:3(6Z,9Z,12Z)) + L-Serine => Choline + PS(18:3(6Z,9Z,12Z)/18:3(6Z,9Z,12Z)); enzyme: phosphatidylserine synthase 1
PC(18:3(6Z,9Z,12Z)/18:3(9Z,12Z,15Z)) + L-Serine => Choline + PS(18:3(6Z,9Z,12Z)/18:3(9Z,12Z,15Z)); enzyme: phosphatidylserine synthase 1
PC(18:3(6Z,9Z,12Z)/20:0) + L-Serine => Choline + PS(18:3(6Z,9Z,12Z)/20:0); enzyme: phosphatidylserine synthase 1
PC(18:3(6Z,9Z,12Z)/20:1(11Z)) + L-Serine => Choline + PS(18:3(6Z,9Z,12Z)/20:1(11Z)); enzyme: phosphatidylserine synthase 1
PC(18:3(6Z,9Z,12Z)/22:0) + L-Serine => Choline + PS(18:3(6Z,9Z,12Z)/22:0); enzyme: phosphatidylserine synthase 1
PC(18:3(6Z,9Z,12Z)/22:1(13Z)) + L-Serine => Choline + PS(18:3(6Z,9Z,12Z)/22:1(13Z)); enzyme: phosphatidylserine synthase 1
PC(18:3(9Z,12Z,15Z)/18:3(9Z,12Z,15Z)) + L-Serine => Choline + PS(18:3(9Z,12Z,15Z)/18:3(9Z,12Z,15Z)); enzyme: phosphatidylserine synthase 1
PC(18:3(9Z,12Z,15Z)/20:0) + L-Serine => Choline + PS(18:3(9Z,12Z,15Z)/20:0); enzyme: phosphatidylserine synthase 1
PC(18:3(9Z,12Z,15Z)/20:1(11Z)) + L-Serine => Choline + PS(18:3(9Z,12Z,15Z)/20:1(11Z)); enzyme: phosphatidylserine synthase 1
PC(18:3(9Z,12Z,15Z)/20:3(8Z,11Z,14Z)) + L-Serine => Choline + PS(18:3(9Z,12Z,15Z)/20:3(8Z,11Z,14Z)); enzyme: phosphatidylserine synthase 1
PC(18:3(9Z,12Z,15Z)/20:4(5Z,8Z,11Z,14Z)) + L-Serine => Choline + PS(18:3(9Z,12Z,15Z)/20:4(5Z,8Z,11Z,14Z)); enzyme: phosphatidylserine synthase 1
PC(18:3(9Z,12Z,15Z)/22:0) + L-Serine => Choline + PS(18:3(9Z,12Z,15Z)/22:0); enzyme: phosphatidylserine synthase 1
PC(18:3(9Z,12Z,15Z)/22:1(13Z)) + L-Serine => Choline + PS(18:3(9Z,12Z,15Z)/22:1(13Z)); enzyme: phosphatidylserine synthase 1
PC(18:3(9Z,12Z,15Z)/22:6(4Z,7Z,10Z,13Z,16Z,19Z)) + L-Serine => Choline + PS(18:3(9Z,12Z,15Z)/22:6(4Z,7Z,10Z,13Z,16Z,19Z)); enzyme: phosphatidylserine synthase 1
PC(20:0/20:0) + L-Serine => Choline + PS(20:0/20:0); enzyme: phosphatidylserine synthase 1
PC(20:0/20:1(11Z)) + L-Serine => Choline + PS(20:0/20:1(11Z)); enzyme: phosphatidylserine synthase 1
PC(20:0/22:0) + L-Serine => Choline + PS(20:0/22:0); enzyme: phosphatidylserine synthase 1
PC(20:0/22:1(13Z)) + L-Serine => Choline + PS(20:0/22:1(13Z)); enzyme: phosphatidylserine synthase 1
PC(20:1(11Z)/20:1(11Z)) + L-Serine => Choline + PS(20:1(11Z)/20:1(11Z)); enzyme: phosphatidylserine synthase 1
PC(20:1(11Z)/22:0) + L-Serine => Choline + PS(20:1(11Z)/22:0); enzyme: phosphatidylserine synthase 1
PC(20:1(11Z)/22:1(13Z)) + L-Serine => Choline + PS(20:1(11Z)/22:1(13Z)); enzyme: phosphatidylserine synthase 1
PC(20:3(8Z,11Z,14Z)/20:3(8Z,11Z,14Z)) + L-Serine => Choline + PS(20:3(8Z,11Z,14Z)/20:3(8Z,11Z,14Z)); enzyme: phosphatidylserine synthase 1
PC(20:3(8Z,11Z,14Z)/20:4(5Z,8Z,11Z,14Z)) + L-Serine => Choline + PS(20:3(8Z,11Z,14Z)/20:4(5Z,8Z,11Z,14Z)); enzyme: phosphatidylserine synthase 1
PC(20:3(8Z,11Z,14Z)/22:6(4Z,7Z,10Z,13Z,16Z,19Z)) + L-Serine => Choline + PS(20:3(8Z,11Z,14Z)/22:6(4Z,7Z,10Z,13Z,16Z,19Z)); enzyme: phosphatidylserine synthase 1
PC(20:4(5Z,8Z,11Z,14Z)/20:4(5Z,8Z,11Z,14Z)) + L-Serine => Choline + PS(20:4(5Z,8Z,11Z,14Z)/20:4(5Z,8Z,11Z,14Z)); enzyme: phosphatidylserine synthase 1
PC(20:4(5Z,8Z,11Z,14Z)/22:6(4Z,7Z,10Z,13Z,16Z,19Z)) + L-Serine => Choline + PS(20:4(5Z,8Z,11Z,14Z)/22:6(4Z,7Z,10Z,13Z,16Z,19Z)); enzyme: phosphatidylserine synthase 1
PC(22:0/22:0) + L-Serine => Choline + PS(22:0/22:0); enzyme: phosphatidylserine synthase 1
PC(22:0/22:1(13Z)) + L-Serine => Choline + PS(22:0/22:1(13Z)); enzyme: phosphatidylserine synthase 1
PC(22:1(13Z)/22:1(13Z)) + L-Serine => Choline + PS(22:1(13Z)/22:1(13Z)); enzyme: phosphatidylserine synthase 1
PC(22:6(4Z,7Z,10Z,13Z,16Z,19Z)/22:6(4Z,7Z,10Z,13Z,16Z,19Z)) + L-Serine => Choline + PS(22:6(4Z,7Z,10Z,13Z,16Z,19Z)/22:6(4Z,7Z,10Z,13Z,16Z,19Z)); enzyme: phosphatidylserine synthase 1
LPA(16:0/0:0) + Palmityl-CoA => PA(16:0/16:0) + Coenzyme A; enzyme: 1-acyl-sn-glycerol-3-phosphate acyltransferase delta
LPA(16:0/0:0) + Stearoyl-CoA => PA(16:0/18:0) + Coenzyme A; enzyme: 1-acyl-sn-glycerol-3-phosphate acyltransferase delta
LPA(16:0/0:0) + Oleoyl-CoA => PA(16:0/18:1(9Z)) + Coenzyme A; enzyme: 1-acyl-sn-glycerol-3-phosphate acyltransferase delta
LPA(18:0/0:0) + Stearoyl-CoA => PA(18:0/18:0) + Coenzyme A; enzyme: 1-acyl-sn-glycerol-3-phosphate acyltransferase delta
LPA(18:0/0:0) + Oleoyl-CoA => PA(18:0/18:1(9Z)) + Coenzyme A; enzyme: 1-acyl-sn-glycerol-3-phosphate acyltransferase delta
LysoPA(18:1(11Z)/0:0) + Oleoyl-CoA => PA(18:1(11Z)/18:1(9Z)) + Coenzyme A; enzyme: 1-acyl-sn-glycerol-3-phosphate acyltransferase delta
LysoPA(18:1(9Z)/0:0) + Oleoyl-CoA => PA(18:1(9Z)/18:1(9Z)) + Coenzyme A; enzyme: 1-acyl-sn-glycerol-3-phosphate acyltransferase delta